Reaction class: C1b-C2c:*-X:C1c+C6a-C2c+C6a; C1c-C2c:*-*:C1b+C5a+X-C2c+C5a+X
KEGG reaction class RC02442 (atom-type changes at the reaction centre, the different atoms and the matched atoms)

Substrate-product pairs
- 2,3,5-Trichloromaleylacetate / 2,4-Dichloro-3-oxoadipate

Reactions
- 2,3,5-Trichloromaleylacetate + 2 NADH + 2 H+ <=> 2,4-Dichloro-3-oxoadipate + 2 NAD+ + Hydrochloric acid (R09137)
- 2,3,5-Trichloromaleylacetate + 2 NADPH + 2 H+ <=> 2,4-Dichloro-3-oxoadipate + 2 NADP+ + Hydrochloric acid (R09138)

Pathways
- Chlorocyclohexane and chlorobenzene degradation (rn00361)
- Microbial metabolism in diverse environments (rn01120)

Orthologs
- maleylacetate reductase [EC:1.3.1.32] (K00217)
